Causal activity model. Organism: Danio rerio.

1. activity of gja8b [mutant phenotype: PMID 33472493]
   is causally upstream of or within lens development in camera-type eye [mutant phenotype: PMID 33472493]

Gene products: gja8b

Model: lens development enabled by gja8b (D. rerio)